Sco-GEM: choline degradation IV
Organism: Streptomyces coelicolor A3(2)
1 reaction.
The model file names no subsystems; reactions are grouped by the subsystem or pathway that their identifiers have in BiGG, VMH, KEGG or MetaCyc, so a group may be only a fragment of its pathway.

- betainealdehydehydrate <=> Betaine aldehyde + H2O in the cytoplasm. betaine aldehyde dehydratase (spontaneous), no gene assigned.